Regulated entity: HSP90AB1
Type: protein
Organism: Homo sapiens
Identifier: P08238
Protein name: Heat shock protein HSP 90-beta

Curated causal relations that act on it:
- AHSA1 (Activator of 90 kDa heat shock protein ATPase homolog 1) up-regulates the activity of HSP90AB1 by binding.
  Evidence (PMID 16696853; Homo sapiens): The N-terminal region of Aha1 interacts with the central domain of Hsp90 and stimulates Hsp90 ATPase activity
- SRC (Proto-oncogene tyrosine-protein kinase Src) up-regulates HSP90AB1 by phosphorylation at Tyr301 (DDITQEEyGEFYKSL).
  Evidence (PMID 17855507; Homo sapiens): C-src directly phosphorylates hsp90 on tyrosine 300 residue and that this event is essential for vegf-stimulated enos association to hsp90 and thus no release from endothelial cells.
- FNIP1 (Folliculin-interacting protein 1) down-regulates the activity of HSP90AB1 by binding.
  Evidence (PMID 27353360; Homo sapiens, HEK-293 cell): FNIP1 and FNIP2 facilitate FLCN binding to Hsp90 chaperone. Our results suggest that FNIP1 is a potent inhibitor of Hsp90 ATPase activity, as 200 nM of FNIP1 inhibits Hsp90 ATPase activity by 50-fold. FNIP2 also has shown inhibitory activity towards Hsp90; however, it required 1.6 μM of FNIP2 to inhibit the ATPase activity by eightfold. Although we use the term 'inhibition' here, FNIPs seem only to be slowing the chaperone cycle.
- FNIP2 (Folliculin-interacting protein 2) down-regulates the activity of HSP90AB1 by binding.
  Evidence (PMID 27353360; Homo sapiens, HEK-293 cell): FNIP1 and FNIP2 facilitate FLCN binding to Hsp90 chaperone. Our results suggest that FNIP1 is a potent inhibitor of Hsp90 ATPase activity, as 200 nM of FNIP1 inhibits Hsp90 ATPase activity by 50-fold. FNIP2 also has shown inhibitory activity towards Hsp90; however, it required 1.6 μM of FNIP2 to inhibit the ATPase activity by eightfold. Although we use the term 'inhibition' here, FNIPs seem only to be slowing the chaperone cycle.
- STIP1 (Stress-induced-phosphoprotein 1) down-regulates the activity of HSP90AB1 by binding.
  Evidence (PMID 27353360; Homo sapiens, HEK-293 cell): Hsp90 chaperone cycle is tightly regulated by another group of proteins referred to as 'co-chaperones'. Their stability does not depend on Hsp90 function but they interact with distinct Hsp90 conformational states, providing directionality to the Hsp90 cycle4. Furthermore, certain co-chaperones, such as HOP and Cdc37p50 inhibit the Hsp90 chaperone cycle, assisting in delivery of distinct sets of client proteins (steroid hormone receptors and kinases, respectively) to the Hsp90 chaperone machine.
- NVP-BEP800 (chemical) down-regulates HSP90AB1 by chemical inhibition.
  Evidence (Other; Homo sapiens; Selleck)
- luminespib (chemical) down-regulates HSP90AB1 by chemical inhibition.
  Evidence (Other; Homo sapiens; Selleck)
- CSNK2A1 (Casein kinase II subunit alpha) down-regulates HSP90AB1 by phosphorylation at Ser226 (KEREKEIsDDEAEEE), Ser255 (PKIEDVGsDEEDDSG).
  Evidence (PMID 18591256; Homo sapiens): Although the kinase responsible for hsp90? Phosphorylation in vivo is not known, it has been reported that ck2 can phosphorylate these sites in vitro (24). Thus, we prephosphorylated recombinant hsp90? With ck2 before addition to the reaction. Remarkably, hsp90? Phosphorylation greatly reduced its ability to inhibit apaf-1 oligomerization and caspase-9 recruitment (fig. 5b). These results indicate that the phosphorylation status of hsp90? Significantly impacts its ability to inhibit apoptosome formation.